EC 3.4.25.2: HslU--HslV peptidase

Class: Hydrolases (EC 3.-.-.-) > Acting on peptide bonds (peptidases) (EC 3.4.-.-) > Threonine endopeptidases (EC 3.4.25.-)
Reaction catalysed:
- ATP-dependent cleavage of peptide bonds with broad specificity
Comments:
- The HslU subunit of the HslU--HslV complex functions as an ATP dependent 'unfoldase'.
- The binding of ATP and its subsequent hydrolysis by HslU are essential for unfolding of protein substrates subsequently hydrolyzed by HslV.
- HslU recognizes the N-terminal part of its protein substrates and unfolds these before they are guided to HslV for hydrolysis.
- Belongs to peptidase family T1.

Swiss-Prot proteins (430 in 430 organisms):
- Acidiphilium cryptum (strain JF-5): hslV (A5FYD8)
- Acidovorax ebreus (strain TPSY) (Diaphorobacter sp. (strain TPSY)): hslV (B9MFS3)
- Actinobacillus pleuropneumoniae serotype 3 (strain JL03): hslV (B0BSG5)
- Actinobacillus pleuropneumoniae serotype 5b (strain L20): hslV (A3N334)
- Actinobacillus pleuropneumoniae serotype 7 (strain AP76): hslV (B3GYW3)
- Actinobacillus succinogenes (strain ATCC 55618 / DSM 22257 / CCUG 43843 / 130Z): hslV (A6VL80)
- Aeromonas hydrophila subsp. hydrophila (strain ATCC 7966 / DSM 30187 / BCRC 13018 / CCUG 14551 / JCM 1027 / KCTC 2358 / NCIMB 9240 / NCTC 8049): hslV (A0KQI7)
- Aeromonas salmonicida (strain A449): hslV (A4SHM2)
- Afipia carboxidovorans (strain ATCC 49405 / DSM 1227 / KCTC 32145 / OM5) (Oligotropha carboxidovorans): hslV (B6JAL5)
- Agrobacterium fabrum (strain C58 / ATCC 33970) (Agrobacterium tumefaciens (strain C58)): hslV (Q8UJ88)
- Albidiferax ferrireducens (strain ATCC BAA-621 / DSM 15236 / T118) (Rhodoferax ferrireducens): hslV (Q21SV8)
- Alcanivorax borkumensis (strain ATCC 700651 / DSM 11573 / NCIMB 13689 / SK2): hslV (Q0VMA6)
- Aliarcobacter butzleri (strain RM4018) (Arcobacter butzleri): hslV (A8ETF7)
- Aliivibrio fischeri (strain MJ11) (Vibrio fischeri): hslV (B5FBL7)
- Alkalilimnicola ehrlichii (strain ATCC BAA-1101 / DSM 17681 / MLHE-1): hslV (Q0ACL4)
- Amoebophilus asiaticus (strain 5a2): hslV (B3EU68)
- Anaeromyxobacter dehalogenans (strain 2CP-C): hslV (Q2ILD4)
- Anaeromyxobacter dehalogenans (strain ATCC BAA-258 / DSM 21875 / 2CP-1): hslV (B8JES1)
- Anaeromyxobacter sp. (strain Fw109-5): hslV (A7HDU3)
- Anaeromyxobacter sp. (strain K): hslV (B4UIH9)
- Anaplasma marginale (strain St. Maries): hslV (Q5P9Z6)
- Anaplasma phagocytophilum (strain HZ): hslV (Q2GJ25)
- Anoxybacillus flavithermus (strain DSM 21510 / WK1): hslV (B7GGC6)
- Aquifex aeolicus (strain VF5): hslV (O67587)
- Aromatoleum aromaticum (strain DSM 19018 / LMG 30748 / EbN1) (Azoarcus sp. (strain EbN1)): hslV (Q5P502)
- Azoarcus olearius: hslV (A1K2I5)
- Bacillus anthracis: hslV (Q81WK5)
- Bacillus anthracis (strain A0248): hslV (C3P5N2)
- Bacillus anthracis (strain CDC 684 / NRRL 3495): hslV (C3L797)
- Bacillus cereus (strain 03BB102): hslV (C1EP54)
- Bacillus cereus (strain AH187): hslV (B7HLG3)
- Bacillus cereus (strain AH820): hslV (B7JJA8)
- Bacillus cereus (strain ATCC 10987 / NRS 248): hslV (P61476)
- Bacillus cereus (strain ATCC 14579 / DSM 31 / CCUG 7414 / JCM 2152 / NBRC 15305 / NCIMB 9373 / NCTC 2599 / NRRL B-3711): hslV (Q819X6)
- Bacillus cereus (strain B4264): hslV (B7HDV3)
- Bacillus cereus (strain G9842): hslV (B7IUI9)
- Bacillus cereus (strain Q1): hslV (B9IVB9)
- Bacillus cereus (strain ZK / E33L): hslV (Q636J6)
- Bacillus cytotoxicus (strain DSM 22905 / CIP 110041 / 391-98 / NVH 391-98): hslV (A7GRG0)
- Bacillus mycoides (strain KBAB4) (Bacillus weihenstephanensis): hslV (A9VT68)
- Bacillus thuringiensis (strain Al Hakam): hslV (A0RHK3)
- Bacillus thuringiensis subsp. konkukian (strain 97-27): hslV (Q6HEY5)
- Bartonella henselae (strain ATCC 49882 / DSM 28221 / CCUG 30454 / Houston 1) (Rochalimaea henselae): hslV (Q6G5G1)
- Bartonella quintana (strain Toulouse) (Rochalimaea quintana): hslV (Q6G0Q0)
- Baumannia cicadellinicola subsp. Homalodisca coagulata: hslV (Q1LTT6)
- Bordetella avium (strain 197N): hslV (Q2L1C6)
- Bordetella bronchiseptica (strain ATCC BAA-588 / NCTC 13252 / RB50) (Alcaligenes bronchisepticus): hslV (Q7WQZ3)
- Bordetella parapertussis (strain 12822 / ATCC BAA-587 / NCTC 13253): hslV (Q7W215)
- Bordetella pertussis (strain Tohama I / ATCC BAA-589 / NCTC 13251): hslV (Q7VUK0)
- Bordetella petrii (strain ATCC BAA-461 / DSM 12804 / CCUG 43448 / CIP 107267 / Se-1111R): hslV (A9IH51)
- Borrelia duttonii (strain Ly): hslV (B5RLC2)
- Borrelia garinii subsp. bavariensis (strain ATCC BAA-2496 / DSM 23469 / PBi) (Borreliella bavariensis): hslV (Q661W9)
- Borrelia hermsii (strain HS1 / DAH): hslV (B2S007)
- Borrelia recurrentis (strain A1): hslV (B5RRB6)
- Borrelia turicatae (strain 91E135): hslV (A1QZ92)
- Borreliella afzelii (strain PKo) (Borrelia afzelii): hslV (Q0SNL5)
- Borreliella burgdorferi (strain ATCC 35210 / DSM 4680 / CIP 102532 / B31) (Borrelia burgdorferi): hslV (Q57209)
- Borreliella burgdorferi (strain ZS7) (Borrelia burgdorferi): hslV (B7J1M4)
- Bradyrhizobium diazoefficiens (strain JCM 10833 / BCRC 13528 / IAM 13628 / NBRC 14792 / USDA 110): hslV (Q89WM9)
- Bradyrhizobium sp. (strain BTAi1 / ATCC BAA-1182): hslV (A5E8F2)
- Bradyrhizobium sp. (strain ORS 278): hslV (A4YJV0)
- Brevibacillus brevis (strain 47 / JCM 6285 / NBRC 100599): hslV (C0ZFA7)
- Brucella abortus (strain 2308): hslV (Q2YQZ3)
- Brucella abortus (strain S19): hslV (B2S979)
- Brucella abortus biovar 1 (strain 9-941): hslV (Q57AH8)
- Brucella anthropi (strain ATCC 49188 / DSM 6882 / CCUG 24695 / JCM 21032 / LMG 3331 / NBRC 15819 / NCTC 12168 / Alc 37) (Ochrobactrum anthropi): hslV (A6WX57)
- Brucella canis (strain ATCC 23365 / NCTC 10854 / RM-666): hslV (A9M9R4)
- Brucella melitensis biotype 1 (strain ATCC 23456 / CCUG 17765 / NCTC 10094 / 16M): hslV (Q8YE31)
- Brucella melitensis biotype 2 (strain ATCC 23457): hslV (C0RFW8)
- Brucella ovis (strain ATCC 25840 / 63/290 / NCTC 10512): hslV (A5VT38)
- Brucella suis (strain ATCC 23445 / NCTC 10510): hslV (B0CJI0)
- Brucella suis biovar 1 (strain 1330): hslV (Q8FY11)
- Buchnera aphidicola subsp. Acyrthosiphon pisum (strain APS) (Acyrthosiphon pisum symbiotic bacterium): hslV (P57115)
- Buchnera aphidicola subsp. Baizongia pistaciae (strain Bp): hslV (P59581)
- Buchnera aphidicola subsp. Cinara cedri (strain Cc): hslV (Q056X3)
- Buchnera aphidicola subsp. Schizaphis graminum (strain Sg): hslV (Q8K906)
- Burkholderia ambifaria (strain ATCC BAA-244 / DSM 16087 / CCUG 44356 / LMG 19182 / AMMD) (Burkholderia cepacia (strain AMMD)): hslV (Q0BAX9)
- Burkholderia ambifaria (strain MC40-6): hslV (B1YPR2)
- Burkholderia cenocepacia (strain ATCC BAA-245 / DSM 16553 / LMG 16656 / NCTC 13227 / J2315 / CF5610) (Burkholderia cepacia (strain J2315)): hslV (B4E7Z2)
- Burkholderia cenocepacia (strain HI2424): hslV (A0KBG2)
- Burkholderia lata (strain ATCC 17760 / DSM 23089 / LMG 22485 / NCIMB 9086 / R18194 / 383): hslV (Q39BY1)
- Burkholderia mallei (strain ATCC 23344): hslV (Q62EZ9)
- Burkholderia multivorans (strain ATCC 17616 / 249): hslV (A9AC32)
- Burkholderia orbicola (strain AU 1054): hslV (Q1BSM9)
- Burkholderia orbicola (strain MC0-3): hslV (B1K0G1)
- Burkholderia pseudomallei (strain 1106a): hslV (A3NQ63)
- Burkholderia pseudomallei (strain K96243): hslV (Q63YI3)
- Burkholderia vietnamiensis (strain G4 / LMG 22486) (Burkholderia cepacia (strain R1808)): hslV (A4JIR2)
- Caldanaerobacter subterraneus subsp. tengcongensis (strain DSM 15242 / JCM 11007 / NBRC 100824 / MB4) (Thermoanaerobacter tengcongensis): hslV (Q8R9Y2)
- Caldicellulosiruptor bescii (strain ATCC BAA-1888 / DSM 6725 / KCTC 15123 / Z-1320) (Anaerocellum thermophilum): hslV (B9MM31)
- Caldicellulosiruptor saccharolyticus (strain ATCC 43494 / DSM 8903 / Tp8T 6331): hslV (A4XIW9)
- Campylobacter concisus (strain 13826): hslV (A7ZDF4)
- Campylobacter curvus (strain 525.92): hslV (A7GYN6)
- Campylobacter fetus subsp. fetus (strain 82-40): hslV (A0RPN4)
- Campylobacter hominis (strain ATCC BAA-381 / DSM 21671 / CCUG 45161 / LMG 19568 / NCTC 13146 / CH001A): hslV (A7I279)
- Campylobacter jejuni (strain RM1221): hslV (Q5HVB1)
- Campylobacter jejuni subsp. doylei (strain ATCC BAA-1458 / RM4099 / 269.97): hslV (A7H4F1)
- Campylobacter jejuni subsp. jejuni serotype O:2 (strain ATCC 700819 / NCTC 11168): hslV (Q9PHK9)
- Campylobacter jejuni subsp. jejuni serotype O:23/36 (strain 81-176): hslV (A1VZ22)
- Campylobacter jejuni subsp. jejuni serotype O:6 (strain 81116 / NCTC 11828): hslV (A8FL81)
- Campylobacter lari (strain RM2100 / D67 / ATCC BAA-1060): hslV (B9KG99)
- Carboxydothermus hydrogenoformans (strain ATCC BAA-161 / DSM 6008 / Z-2901): hslV (Q3AB73)
- Caulobacter sp. (strain K31): hslV (B0T7B0)
- Caulobacter vibrioides (strain ATCC 19089 / CIP 103742 / CB 15) (Caulobacter crescentus): hslV (Q9A239)
- Cellvibrio japonicus (strain Ueda107) (Pseudomonas fluorescens subsp. cellulosa): hslV (B3PI66)
- Cereibacter sphaeroides (strain ATCC 17023 / DSM 158 / JCM 6121 / CCUG 31486 / LMG 2827 / NBRC 12203 / NCIMB 8253 / ATH 2.4.1.) (Rhodobacter sphaeroides): hslV (Q3J6B2)
- Cereibacter sphaeroides (strain ATCC 17025 / ATH 2.4.3) (Rhodobacter sphaeroides): hslV (A4WWS1)
- Cereibacter sphaeroides (strain ATCC 17029 / ATH 2.4.9) (Rhodobacter sphaeroides): hslV (A3PG34)
- Cereibacter sphaeroides (strain KD131 / KCTC 12085) (Rhodobacter sphaeroides): hslV (B9KRG9)
- Chelativorans sp. (strain BNC1): hslV (Q11CL2)
- Chlorobaculum parvum (strain DSM 263 / NCIMB 8327) (Chlorobium vibrioforme subsp. thiosulfatophilum): hslV (B3QNN5)
- Chlorobaculum tepidum (strain ATCC 49652 / DSM 12025 / NBRC 103806 / TLS) (Chlorobium tepidum): hslV (Q8KD62)
- Chlorobium chlorochromatii (strain CaD3): hslV (Q3ASH7)
- Chlorobium limicola (strain DSM 245 / NBRC 103803 / 6330): hslV (B3ECB1)
- Chlorobium luteolum (strain DSM 273 / BCRC 81028 / 2530) (Pelodictyon luteolum): hslV (Q3B4D9)
- Chlorobium phaeobacteroides (strain BS1): hslV (B3EJG6)
- Chlorobium phaeobacteroides (strain DSM 266 / SMG 266 / 2430): hslV (A1BGP1)
- Chlorobium phaeovibrioides (strain DSM 265 / 1930) (Prosthecochloris vibrioformis (strain DSM 265)): hslV (A4SER5)
- Chromobacterium violaceum (strain ATCC 12472 / DSM 30191 / JCM 1249 / CCUG 213 / NBRC 12614 / NCIMB 9131 / NCTC 9757 / MK): hslV (Q7P113)
- Coxiella burnetii (strain Dugway 5J108-111): hslV (A9KH30)
- Coxiella burnetii (strain RSA 331 / Henzerling II): hslV (A9N9F9)
- Coxiella burnetii (strain RSA 493 / Nine Mile phase I): hslV (Q83A95)
- Cupriavidus metallidurans (strain ATCC 43123 / DSM 2839 / NBRC 102507 / CH34) (Ralstonia metallidurans): hslV (Q1LS59)
- Cupriavidus necator (strain ATCC 17699 / DSM 428 / KCTC 22496 / NCIMB 10442 / H16 / Stanier 337) (Ralstonia eutropha): hslV (Q0KF70)
- Cupriavidus pinatubonensis (strain JMP 134 / LMG 1197) (Cupriavidus necator (strain JMP 134)): hslV (Q476Y4)
- Cupriavidus taiwanensis (strain DSM 17343 / BCRC 17206 / CCUG 44338 / CIP 107171 / LMG 19424 / R1) (Ralstonia taiwanensis (strain LMG 19424)): hslV (B2AGB6)
- Cytophaga hutchinsonii (strain ATCC 33406 / DSM 1761 / CIP 103989 / NBRC 15051 / NCIMB 9469 / D465): hslV (Q11UQ9)
- Dechloromonas aromatica (strain RCB): hslV (Q47JL9)
- Delftia acidovorans (strain DSM 14801 / SPH-1): hslV (A9BUJ5)
- Desulfitobacterium hafniense (strain DSM 10664 / DCB-2): hslV (B8FRG9)
- Desulfitobacterium hafniense (strain Y51): hslV (Q24UF3)
- Desulforamulus reducens (strain ATCC BAA-1160 / DSM 100696 / MI-1) (Desulfotomaculum reducens): hslV (A4J5Z6)
- Desulforudis audaxviator (strain MP104C): hslV (B1I260)
- Desulfovibrio desulfuricans (strain ATCC 27774 / DSM 6949 / MB): hslV (B8J0S4)
- Dichelobacter nodosus (strain VCS1703A): hslV (A5EX24)
- Dinoroseobacter shibae (strain DSM 16493 / NCIMB 14021 / DFL 12): hslV (A8LPA8)
- Ectopseudomonas mendocina (strain ymp) (Pseudomonas mendocina): hslV (A4XPN7)
- Ehrlichia canis (strain Jake): hslV (Q3YR20)
- Ehrlichia chaffeensis (strain ATCC CRL-10679 / Arkansas): hslV (Q2GFK0)
- Ehrlichia ruminantium (strain Gardel): hslV (Q5FGD0)
- Ehrlichia ruminantium (strain Welgevonden): hslV (Q5HAB3)
- Ehrlichia sennetsu (strain ATCC VR-367 / Miyayama) (Neorickettsia sennetsu): hslV (Q2GEM5)
- Enterobacter sp. (strain 638): hslV (A4WG66)
- Enterococcus faecalis (strain ATCC 700802 / V583): hslV (Q834K3)
- Erwinia tasmaniensis (strain DSM 17950 / CFBP 7177 / CIP 109463 / NCPPB 4357 / Et1/99): hslV (B2VF49)
- Escherichia coli (strain 55989 / EAEC): hslV (B7LA29)
- Escherichia coli (strain ATCC 8739 / DSM 1576 / NBRC 3972 / NCIMB 8545 / WDCM 00012 / Crooks): hslV (B1IVE7)
- Escherichia coli (strain K12 / DH10B): hslV (B1XB98)
- Escherichia coli (strain K12 / MC4100 / BW2952): hslV (C5A099)
- Escherichia coli (strain K12): hslV (P0A7B8)
- Escherichia coli (strain SE11): hslV (B6I4S5)
- Escherichia coli (strain SMS-3-5 / SECEC): hslV (B1LNN7)
- Escherichia coli (strain UTI89 / UPEC): hslV (Q1R3Y5)
- Escherichia coli O127:H6 (strain E2348/69 / EPEC): hslV (B7UNQ2)
- Escherichia coli O139:H28 (strain E24377A / ETEC): hslV (A7ZUE7)
- Escherichia coli O157:H7: hslV (P0A7C0)
- Escherichia coli O157:H7 (strain EC4115 / EHEC): hslV (B5YZ72)
- Escherichia coli O17:K52:H18 (strain UMN026 / ExPEC): hslV (B7NFN1)
- Escherichia coli O1:K1 / APEC: hslV (A1AIA7)
- Escherichia coli O45:K1 (strain S88 / ExPEC): hslV (B7MI64)
- Escherichia coli O6:H1 (strain CFT073 / ATCC 700928 / UPEC): hslV (P0A7B9)
- Escherichia coli O6:K15:H31 (strain 536 / UPEC): hslV (Q0TAD2)
- Escherichia coli O7:K1 (strain IAI39 / ExPEC): hslV (B7NU73)
- Escherichia coli O8 (strain IAI1): hslV (B7M6Y3)
- Escherichia coli O81 (strain ED1a): hslV (B7MR21)
- Escherichia coli O9:H4 (strain HS): hslV (A8A738)
- Escherichia fergusonii (strain ATCC 35469 / DSM 13698 / CCUG 18766 / IAM 14443 / JCM 21226 / LMG 7866 / NBRC 102419 / NCTC 12128 / CDC 0568-73): hslV (B7LUS2)
- Gemmatimonas aurantiaca (strain DSM 14586 / JCM 11422 / NBRC 100505 / T-27): hslV (C1ABE1)
- Geobacillus kaustophilus (strain HTA426): hslV (Q5L0N2)
- Geobacillus sp. (strain WCH70): hslV (C5D8V8)
- Geobacillus thermodenitrificans (strain NG80-2): hslV (A4IM88)
- Gillisella ampelina (strain ATCC BAA-846 / DSM 112012 / S4) (Agrobacterium vitis): hslV (B9JXW5)
- Glaesserella parasuis serovar 5 (strain SH0165) (Haemophilus parasuis): hslV (B8F689)
- Haemophilus ducreyi (strain 35000HP / ATCC 700724): hslV (Q7VKB4)
- Haemophilus influenzae (strain 86-028NP): hslV (Q4QN50)
- Haemophilus influenzae (strain ATCC 51907 / DSM 11121 / KW20 / Rd): hslV (P43772)
- Haemophilus influenzae (strain PittEE): hslV (A5U9Z6)
- Haemophilus influenzae (strain PittGG): hslV (A5UH05)
- Hahella chejuensis (strain KCTC 2396): hslV (Q2S9P4)
- Halalkalibacterium halodurans (strain ATCC BAA-125 / DSM 18197 / FERM 7344 / JCM 9153 / C-125) (Bacillus halodurans): hslV (Q9KA26)
- Halorhodospira halophila (strain DSM 244 / SL1) (Ectothiorhodospira halophila (strain DSM 244 / SL1)): hslV (A1WWB6)
- Hamiltonella defensa subsp. Acyrthosiphon pisum (strain 5AT): hslV (C4K5T1)
- Helicobacter acinonychis (strain Sheeba): hslV (Q17XG1)
- Helicobacter hepaticus (strain ATCC 51449 / 3B1): hslV (Q7VJD3)
- Helicobacter pylori (strain ATCC 700392 / 26695) (Campylobacter pylori): hslV (O25253)
- Helicobacter pylori (strain DSM 105292 / G27): hslV (B5Z6N8)
- Helicobacter pylori (strain HPAG1): hslV (Q1CU16)
- Helicobacter pylori (strain J99 / ATCC 700824) (Campylobacter pylori J99): hslV (Q9ZLW2)
- Helicobacter pylori (strain P12): hslV (B6JL97)
- Helicobacter pylori (strain Shi470): hslV (B2UTX3)
- Herminiimonas arsenicoxydans: hslV (A4G989)
- Histophilus somni (strain 129Pt) (Haemophilus somnus): hslV (Q0I5E1)
- Histophilus somni (strain 2336) (Haemophilus somnus): hslV (B0US06)
- Hydrogenovibrio crunogenus (strain DSM 25203 / XCL-2) (Thiomicrospira crunogena): hslV (Q31IL7)
- Hyphomonas neptunium (strain ATCC 15444): hslV (Q0C0L2)
- Idiomarina loihiensis (strain ATCC BAA-735 / DSM 15497 / L2-TR): hslV (Q5QV35)
- Jannaschia sp. (strain CCS1): hslV (Q28W10)
- Janthinobacterium sp. (strain Marseille) (Minibacterium massiliensis): hslV (A6T306)
- Klebsiella pneumoniae subsp. pneumoniae (strain ATCC 700721 / MGH 78578): hslV (A6TGC2)
- Klebsiella variicola (strain 342) (Klebsiella pneumoniae): hslV (B5XZ36)
- Koribacter versatilis (strain Ellin345): hslV (Q1IV81)
- Lacticaseibacillus casei (strain BL23) (Lactobacillus casei): hslV (B3WEA8)
- Lacticaseibacillus paracasei (strain ATCC 334 / BCRC 17002 / CCUG 31169 / CIP 107868 / KCTC 3260 / NRRL B-441) (Lactobacillus paracasei): hslV (Q039E0)
- Lactiplantibacillus plantarum (strain ATCC BAA-793 / NCIMB 8826 / WCFS1) (Lactobacillus plantarum): hslV (Q88W25)
- Lactobacillus leichmannii: hslV (Q48734)
- Lawsonia intracellularis (strain PHE/MN1-00): hslV (Q1MQE1)
- Legionella pneumophila (strain Corby): hslV (A5IGR7)
- Legionella pneumophila (strain Lens): hslV (Q5WYQ9)
- Legionella pneumophila (strain Paris): hslV (Q5X7B1)
- Legionella pneumophila subsp. pneumophila (strain Philadelphia 1 / ATCC 33152 / DSM 7513): hslV (Q5ZXU1)
- Leptospira biflexa serovar Patoc (strain Patoc 1 / ATCC 23582 / Paris): hslV (B0SKV3)
- Leptospira biflexa serovar Patoc (strain Patoc 1 / Ames): hslV (B0SCD1)
- Leptospira borgpetersenii: hslV (Q8GQU1)
- Leptospira borgpetersenii serovar Hardjo-bovis (strain JB197): hslV (Q04TA2)
- Leptospira borgpetersenii serovar Hardjo-bovis (strain L550): hslV (Q051M4)
- Leptospira interrogans serogroup Icterohaemorrhagiae serovar Lai (strain 56601): hslV (Q8F3Q4)
- Leptospira interrogans serogroup Icterohaemorrhagiae serovar copenhageni (strain Fiocruz L1-130): hslV (Q72RY8)
- Leptothrix cholodnii (strain ATCC 51168 / LMG 8142 / SP-6) (Leptothrix discophora (strain SP-6)): hslV (B1Y6R3)
- Ligilactobacillus salivarius (strain UCC118) (Lactobacillus salivarius): hslV (Q1WTI9)
- Listeria innocua serovar 6a (strain ATCC BAA-680 / CLIP 11262): hslV (Q92C74)
- Listeria monocytogenes serotype 4a (strain HCC23): hslV (B8DG53)
- Listeria monocytogenes serotype 4b (strain CLIP80459): hslV (C1L2I6)
- Listeria monocytogenes serotype 4b (strain F2365): hslV (Q720E3)
- Listeria monocytogenes serovar 1/2a (strain ATCC BAA-679 / EGD-e): hslV (Q8Y7J9)
- Listeria welshimeri serovar 6b (strain ATCC 35897 / DSM 20650 / CCUG 15529 / CIP 8149 / NCTC 11857 / SLCC 5334 / V8): hslV (A0AI81)
- Lysinibacillus sphaericus (strain C3-41): hslV (B1HQJ5)
- Macrococcoides caseolyticum (strain JCSC5402) (Macrococcus caseolyticus): hslV (B9EBD3)
- Magnetococcus marinus (strain ATCC BAA-1437 / JCM 17883 / MC-1): hslV (A0L3K3)
- Mannheimia haemolytica (Pasteurella haemolytica): hslV (P49617)
- Mannheimia succiniciproducens (strain KCTC 0769BP / MBEL55E): hslV (Q65VY2)
- Maridesulfovibrio salexigens (strain ATCC 14822 / DSM 2638 / NCIMB 8403 / VKM B-1763) (Desulfovibrio salexigens): hslV (C6C0P0)
- Marinobacter nauticus (strain ATCC 700491 / DSM 11845 / VT8) (Marinobacter aquaeolei): hslV (A1TYU6)
- Marinomonas sp. (strain MWYL1): hslV (A6W2U5)
- Mesorhizobium japonicum (strain LMG 29417 / CECT 9101 / MAFF 303099) (Mesorhizobium loti (strain MAFF 303099)): hslV (Q98CT8)
- Methylibium petroleiphilum (strain ATCC BAA-1232 / LMG 22953 / PM1): hslV (A2SLA3)
- Methylococcus capsulatus (strain ATCC 33009 / NCIMB 11132 / Bath): hslV (Q606K2)
- Methylorubrum extorquens (strain CM4 / NCIMB 13688) (Methylobacterium extorquens): hslV (B7KZ47)
- Methylorubrum extorquens (strain PA1) (Methylobacterium extorquens): hslV (A9W0F2)
- Moorella thermoacetica (strain ATCC 39073 / JCM 9320): hslV (Q2RJP6)
- Myxococcus xanthus: hslV (Q84F94)
- Myxococcus xanthus (strain DK1622): hslV (Q1D802)
- Nitratidesulfovibrio vulgaris (strain ATCC 29579 / DSM 644 / CCUG 34227 / NCIMB 8303 / VKM B-1760 / Hildenborough) (Desulfovibrio vulgaris): hslV (Q72BQ7)
- Nitratidesulfovibrio vulgaris (strain DP4) (Desulfovibrio vulgaris): hslV (A1VDQ7)
- Nitratidesulfovibrio vulgaris (strain DSM 19637 / Miyazaki F) (Desulfovibrio vulgaris): hslV (B8DKL3)
- Nitratiruptor sp. (strain SB155-2): hslV (A6Q3Q1)
- Nitrobacter hamburgensis (strain DSM 10229 / NCIMB 13809 / X14): hslV (Q1QRX5)
- Nitrobacter winogradskyi (strain ATCC 25391 / DSM 10237 / CIP 104748 / NCIMB 11846 / Nb-255): hslV (Q3SWE6)
- Nitrosococcus oceani (strain ATCC 19707 / BCRC 17464 / JCM 30415 / NCIMB 11848 / C-107): hslV (Q3J8P8)
- Nitrosomonas europaea (strain ATCC 19718 / CIP 103999 / KCTC 2705 / NBRC 14298): hslV (Q82SP7)
- Nitrosomonas eutropha (strain DSM 101675 / C91 / Nm57): hslV (Q0AD36)
- Oceanobacillus iheyensis (strain DSM 14371 / CIP 107618 / JCM 11309 / KCTC 3954 / HTE831): hslV (Q8CXH2)
- Oleidesulfovibrio alaskensis (strain ATCC BAA-1058 / DSM 17464 / G20) (Desulfovibrio alaskensis): hslV (Q30ZH5)
- Paraburkholderia phymatum (strain DSM 17167 / CIP 108236 / LMG 21445 / STM815) (Burkholderia phymatum): hslV (B2JJX8)
- Paraburkholderia phytofirmans (strain DSM 17436 / LMG 22146 / PsJN) (Burkholderia phytofirmans): hslV (B2T1N9)
- Paraburkholderia xenovorans (strain LB400): hslV (Q146W9)
- Paracoccus denitrificans (strain Pd 1222): hslV (A1B5T1)
- Paramagnetospirillum magneticum (strain ATCC 700264 / AMB-1) (Magnetospirillum magneticum): hslV (Q2VYI5)
- Parvibaculum lavamentivorans (strain DS-1 / DSM 13023 / NCIMB 13966): hslV (A7HSH6)
- Pasteurella multocida (strain Pm70): hslV (P57969)
- Pectobacterium atrosepticum (strain SCRI 1043 / ATCC BAA-672) (Erwinia carotovora subsp. atroseptica): hslV (Q6CZ92)
- Pectobacterium carotovorum subsp. carotovorum (strain PC1): hslV (C6DHM7)
- Pediococcus pentosaceus (strain ATCC 25745 / CCUG 21536 / LMG 10740 / 183-1w): hslV (Q03FK3)
- Pelodictyon phaeoclathratiforme (strain DSM 5477 / BU-1): hslV (B4SGR7)
- Pelotomaculum thermopropionicum (strain DSM 13744 / JCM 10971 / SI): hslV (A5D2W7)
- Persephonella marina (strain DSM 14350 / EX-H1): hslV (C0QS72)
- Petrotoga mobilis (strain DSM 10674 / SJ95): hslV (A9BI45)
- Photobacterium profundum (strain SS9): hslV (Q6LVI2)
- Photorhabdus laumondii subsp. laumondii (strain DSM 15139 / CIP 105565 / TT01) (Photorhabdus luminescens subsp. laumondii): hslV (Q7MYC2)
- Prosthecochloris aestuarii (strain DSM 271 / SK 413): hslV (B4S817)
- Proteus mirabilis (strain HI4320): hslV (B4F172)
- Pseudoalteromonas atlantica (strain T6c / ATCC BAA-1087): hslV (Q15N48)
- Pseudomonas aeruginosa (strain ATCC 15692 / DSM 22644 / CIP 104116 / JCM 14847 / LMG 12228 / 1C / PRS 101 / PAO1): hslV (Q9HUC6)
- Pseudomonas aeruginosa (strain LESB58): hslV (B7V3E6)
- Pseudomonas aeruginosa (strain UCBPP-PA14): hslV (Q02EW4)
- Pseudomonas entomophila (strain DSM 28517 / CCUG 61470 / CECT 7985 / L48): hslV (Q1I3U0)
- Pseudomonas fluorescens (strain ATCC BAA-477 / NRRL B-23932 / Pf-5): hslV (Q4KJK2)
- Pseudomonas fluorescens (strain SBW25): hslV (C3KAH1)
- Pseudomonas paraeruginosa (strain DSM 24068 / PA7) (Pseudomonas aeruginosa (strain PA7)): hslV (A6VDH4)
- Pseudomonas putida (strain ATCC 47054 / DSM 6125 / CFBP 8728 / NCIMB 11950 / KT2440): hslV (Q88D28)
- Pseudomonas savastanoi pv. phaseolicola (strain 1448A / Race 6) (Pseudomonas syringae pv. phaseolicola (strain 1448A / Race 6)): hslV (Q48PI4)
- Pseudomonas syringae pv. tomato (strain ATCC BAA-871 / DC3000): hslV (Q87V01)
- Pseudothermotoga lettingae (strain ATCC BAA-301 / DSM 14385 / NBRC 107922 / TMO) (Thermotoga lettingae): hslV (A8F5A7)
- Psychromonas ingrahamii (strain DSM 17664 / CCUG 51855 / 37): hslV (A1SQW4)
- Ralstonia nicotianae (strain ATCC BAA-1114 / GMI1000) (Ralstonia solanacearum): hslV (Q8Y3D7)
- Ralstonia pickettii (strain 12J): hslV (B2U7X2)
- Rhizobium etli (strain ATCC 51251 / DSM 11541 / JCM 21823 / NBRC 15573 / CFN 42): hslV (Q2KE55)
- Rhizobium etli (strain CIAT 652): hslV (B3PWI6)
- Rhizobium johnstonii (strain DSM 114642 / LMG 32736 / 3841) (Rhizobium leguminosarum bv. viciae): hslV (Q1MNB5)
- Rhizobium leguminosarum bv. trifolii (strain WSM2304): hslV (B5ZV98)
- Rhizobium meliloti (strain 1021) (Ensifer meliloti) (Sinorhizobium meliloti): hslV (Q92TA9)
- Rhizobium rhizogenes (strain K84 / ATCC BAA-868) (Agrobacterium radiobacter): hslV (B9JG70)
- Rhizorhabdus wittichii (strain DSM 6014 / CCUG 31198 / JCM 15750 / NBRC 105917 / EY 4224 / RW1) (Sphingomonas wittichii): hslV (A5VEJ8)
- Rhodopseudomonas palustris (strain ATCC BAA-98 / CGA009): hslV (P61477)
- Rickettsia africae (strain ESF-5): hslV (C3PN29)
- Rickettsia akari (strain Hartford): hslV (A8GMZ9)
- Rickettsia bellii (strain OSU 85-389): hslV (A8GWX0)
- Rickettsia bellii (strain RML369-C): hslV (Q1RIB6)
- Rickettsia canadensis (strain McKiel): hslV (A8EZD3)
- Rickettsia conorii (strain ATCC VR-613 / Malish 7): hslV (Q92II7)
- Rickettsia felis (strain ATCC VR-1525 / URRWXCal2) (Rickettsia azadi): hslV (Q4UM54)
- Rickettsia peacockii (strain Rustic): hslV (C4K1X3)
- Rickettsia prowazekii (strain Madrid E): hslV (Q9ZDK9)
- Rickettsia rickettsii (strain Iowa): hslV (B0BX21)
- Rickettsia rickettsii (strain Sheila Smith): hslV (A8GRL7)
- Rickettsia typhi (strain ATCC VR-144 / Wilmington): hslV (Q68X53)
- Roseobacter denitrificans (strain ATCC 33942 / OCh 114) (Erythrobacter sp. (strain OCh 114)) (Roseobacter denitrificans): hslV (Q16CY0)
- Ruegeria pomeroyi (strain ATCC 700808 / DSM 15171 / DSS-3) (Silicibacter pomeroyi): hslV (Q5LLP2)
- Ruegeria sp. (strain TM1040) (Silicibacter sp.): hslV (Q1GCN5)
- Saccharophagus degradans (strain 2-40 / ATCC 43961 / DSM 17024): hslV (Q21H72)
- Salmonella agona (strain SL483): hslV (B5F0S3)
- Salmonella choleraesuis (strain SC-B67): hslV (Q57HC5)
- Salmonella dublin (strain CT_02021853): hslV (B5FPU1)
- Salmonella enteritidis PT4 (strain P125109): hslV (B5QXM1)
- Salmonella gallinarum (strain 287/91 / NCTC 13346): hslV (B5RF79)
- Salmonella heidelberg (strain SL476): hslV (B4TCM9)
- Salmonella newport (strain SL254): hslV (B4T0T9)
- Salmonella paratyphi A (strain AKU_12601): hslV (B5BJK9)
- Salmonella paratyphi A (strain ATCC 9150 / SARB42): hslV (Q5PK45)
- Salmonella paratyphi B (strain ATCC BAA-1250 / SPB7): hslV (A9MZI2)
- Salmonella paratyphi C (strain RKS4594): hslV (C0Q442)
- Salmonella schwarzengrund (strain CVM19633): hslV (B4TPV3)
- Salmonella typhi: hslV (P0A272)
- Salmonella typhimurium (strain LT2 / SGSC1412 / ATCC 700720): hslV (P0A271)
- Serratia proteamaculans (strain 568): hslV (A8GL95)
- Shewanella amazonensis (strain ATCC BAA-1098 / SB2B): hslV (A1S2P5)
- Shewanella baltica (strain OS155 / ATCC BAA-1091): hslV (A3D9C5)
- Shewanella baltica (strain OS185): hslV (A6WIH6)
- Shewanella baltica (strain OS195): hslV (A9KYP9)
- Shewanella baltica (strain OS223): hslV (B8E6E4)
- Shewanella denitrificans (strain OS217 / ATCC BAA-1090 / DSM 15013): hslV (Q12IT9)
- Shewanella frigidimarina (strain NCIMB 400): hslV (Q07WM3)
- Shewanella halifaxensis (strain HAW-EB4): hslV (B0TVV3)
- Shewanella loihica (strain ATCC BAA-1088 / PV-4): hslV (A3Q9U9)
- Shewanella oneidensis (strain ATCC 700550 / JCM 31522 / CIP 106686 / LMG 19005 / NCIMB 14063 / MR-1): hslV (Q8E9V0)
- Shewanella pealeana (strain ATCC 700345 / ANG-SQ1): hslV (A8H955)
- Shewanella piezotolerans (strain WP3 / JCM 13877): hslV (B8CI19)
- Shewanella putrefaciens (strain CN-32 / ATCC BAA-453): hslV (A4Y2S8)
- Shewanella sediminis (strain HAW-EB3): hslV (A8FQM0)
- Shewanella sp. (strain ANA-3): hslV (A0L1J8)
- Shewanella sp. (strain MR-4): hslV (Q0HED1)
- Shewanella sp. (strain MR-7): hslV (Q0HZL8)
- Shewanella woodyi (strain ATCC 51908 / MS32): hslV (B1KK50)
- Shigella boydii serotype 18 (strain CDC 3083-94 / BS512): hslV (B2TWC8)
- Shigella boydii serotype 4 (strain Sb227): hslV (Q31U58)
- Shigella dysenteriae serotype 1 (strain Sd197): hslV (Q32AA5)
- Shigella flexneri: hslV (P0A7C1)
- Shigella flexneri serotype 5b (strain 8401): hslV (Q0SY57)
- Shigella sonnei (strain Ss046): hslV (Q3YV46)
- Shouchella clausii (strain KSM-K16) (Alkalihalobacillus clausii): hslV (Q5WFQ0)
- Sinorhizobium fredii (strain NBRC 101917 / NGR234): hslV (C3MBC6)
- Sinorhizobium medicae (strain WSM419) (Ensifer medicae): hslV (A6UEK8)
- Sodalis glossinidius (strain morsitans): hslV (Q2NQY2)
- Solibacter usitatus (strain Ellin6076): hslV (Q01Q19)
- Solidesulfovibrio magneticus (strain ATCC 700980 / DSM 13731 / RS-1) (Desulfovibrio magneticus): hslV (C4XN25)
- Staphylococcus aureus (strain COL): hslV (Q5HGH9)
- Staphylococcus aureus (strain JH1): hslV (A6U171)
- Staphylococcus aureus (strain JH9): hslV (A5ISD7)
- Staphylococcus aureus (strain MRSA252): hslV (Q6GHI2)
- Staphylococcus aureus (strain MSSA476): hslV (Q6G9W0)
- Staphylococcus aureus (strain MW2): hslV (P65798)
- Staphylococcus aureus (strain Mu3 / ATCC 700698): hslV (A7X1M9)
- Staphylococcus aureus (strain Mu50 / ATCC 700699): hslV (P65796)
- Staphylococcus aureus (strain N315): hslV (P65797)
- Staphylococcus aureus (strain NCTC 8325 / PS 47): hslV (Q2FZ29)
- Staphylococcus aureus (strain Newman): hslV (A6QGF3)
- Staphylococcus aureus (strain USA300 / TCH1516): hslV (A8Z3T3)
- Staphylococcus aureus (strain USA300): hslV (Q2FHI5)
- Staphylococcus aureus (strain bovine RF122 / ET3-1): hslV (Q2YXL5)
- Staphylococcus carnosus (strain TM300): hslV (B9DPG5)
- Staphylococcus epidermidis (strain ATCC 12228 / FDA PCI 1200): hslV (Q8CPH1)
- Staphylococcus epidermidis (strain ATCC 35984 / DSM 28319 / BCRC 17069 / CCUG 31568 / BM 3577 / RP62A): hslV (Q5HPT9)
- Staphylococcus haemolyticus (strain JCSC1435): hslV (Q4L5V5)
- Staphylococcus saprophyticus subsp. saprophyticus (strain ATCC 15305 / DSM 20229 / NCIMB 8711 / NCTC 7292 / S-41): hslV (Q49X38)
- Stenotrophomonas maltophilia (strain K279a): hslV (B2FUV7)
- Stenotrophomonas maltophilia (strain R551-3): hslV (B4SJN0)
- Sulfurihydrogenibium sp. (strain YO3AOP1): hslV (B2V939)
- Sulfurimonas denitrificans (strain ATCC 33889 / DSM 1251) (Thiomicrospira denitrificans (strain ATCC 33889 / DSM 1251)): hslV (Q30QS8)
- Sulfurovum sp. (strain NBC37-1): hslV (A6QAX2)
- Syntrophobacter fumaroxidans (strain DSM 10017 / MPOB): hslV (A0LEB7)
- Syntrophomonas wolfei subsp. wolfei (strain DSM 2245B / Goettingen): hslV (Q0AYP2)
- Syntrophotalea carbinolica (strain DSM 2380 / NBRC 103641 / GraBd1) (Pelobacter carbinolicus): hslV (Q3A1V7)
- Teredinibacter turnerae (strain ATCC 39867 / T7901): hslV (C5BRK9)
- Thermoanaerobacter pseudethanolicus (strain ATCC 33223 / 39E) (Clostridium thermohydrosulfuricum): hslV (B0K9V4)
- Thermoanaerobacter sp. (strain X514): hslV (B0K1T7)
- Thermodesulfovibrio yellowstonii (strain ATCC 51303 / DSM 11347 / YP87): hslV (B5YFZ9)
- Thermosipho africanus (strain TCF52B): hslV (B7IFU1)
- Thermosipho melanesiensis (strain DSM 12029 / CIP 104789 / BI429): hslV (A6LJK3)
- Thermotoga maritima (strain ATCC 43589 / DSM 3109 / JCM 10099 / NBRC 100826 / MSB8): hslV (Q9WYZ1)
- Thermotoga petrophila (strain ATCC BAA-488 / DSM 13995 / JCM 10881 / RKU-1): hslV (A5IJQ3)
- Thermotoga sp. (strain RQ2): hslV (B1L8X4)
- Thioalkalivibrio sulfidiphilus (strain HL-EbGR7): hslV (B8GTA0)
- Thiobacillus denitrificans (strain ATCC 25259 / T1): hslV (Q3SFW2)
- Tolumonas auensis (strain DSM 9187 / NBRC 110442 / TA 4): hslV (C4L9X0)
- Treponema denticola (strain ATCC 35405 / DSM 14222 / CIP 103919 / JCM 8153 / KCTC 15104): hslV (P61478)
- Trypanosoma brucei brucei (strain 927/4 GUTat10.1): HslV (Q383Q5)
- Variovorax paradoxus (strain S110): hslV (C5CNE3)
- Verminephrobacter eiseniae (strain EF01-2): hslV (A1WRK0)
- Vibrio atlanticus (strain LGP32) (Vibrio splendidus (strain Mel32)): hslV (B7VLM6)
- Vibrio campbellii (strain ATCC BAA-1116): hslV (A7MWJ4)
- Vibrio cholerae serotype O1 (strain ATCC 39315 / El Tor Inaba N16961): hslV (Q9KNQ6)
- Vibrio cholerae serotype O1 (strain ATCC 39541 / Classical Ogawa 395 / O395): hslV (A5F4X4)
- Vibrio cholerae serotype O1 (strain M66-2): hslV (C3LSA4)
- Vibrio parahaemolyticus serotype O3:K6 (strain RIMD 2210633): hslV (Q87T20)
- Vibrio vulnificus (strain CMCP6): hslV (Q8DCP3)
- Vibrio vulnificus (strain YJ016): hslV (Q7MH57)
- Wigglesworthia glossinidia brevipalpis: hslV (Q8D2S6)
- Wolbachia pipientis subsp. Culex pipiens (strain wPip): hslV (B3CLU4)
- Wolbachia pipientis wMel: hslV (P61479)
- Wolbachia sp. subsp. Brugia malayi (strain TRS): hslV (Q5GRR4)
- Wolbachia sp. subsp. Drosophila simulans (strain wRi): hslV (C0R4L3)
- Wolinella succinogenes (strain ATCC 29543 / DSM 1740 / CCUG 13145 / JCM 31913 / LMG 7466 / NCTC 11488 / FDC 602W) (Vibrio succinogenes): hslV (Q7M8Z6)
- Xanthomonas campestris pv. campestris (strain 8004): hslV (Q4UYX7)
- Xanthomonas campestris pv. campestris (strain ATCC 33913 / DSM 3586 / NCPPB 528 / LMG 568 / P 25): hslV (Q8P551)
- Xanthomonas citri pv. citri (strain 306): hslV (Q8PPP8)
- Xanthomonas euvesicatoria pv. vesicatoria (strain 85-10) (Xanthomonas campestris pv. vesicatoria): hslV (Q3BXU0)
- Xanthomonas oryzae pv. oryzae (strain MAFF 311018): hslV (Q2NYV8)
- Xylella fastidiosa (strain 9a5c): hslV (P65799)
- Xylella fastidiosa (strain M23): hslV (B2IA19)
- Xylella fastidiosa (strain Temecula1 / ATCC 700964): hslV (P65800)
- Yersinia enterocolitica serotype O:8 / biotype 1B (strain NCTC 13174 / 8081): hslV (A1JI09)
- Yersinia pestis: hslV (Q8ZJJ4)
- Yersinia pestis (strain Pestoides F): hslV (A4TS83)
- Yersinia pestis bv. Antiqua (strain Angola): hslV (A9R6C8)
- Yersinia pestis bv. Antiqua (strain Antiqua): hslV (Q1CBE7)
- Yersinia pestis bv. Antiqua (strain Nepal516): hslV (Q1CD56)
- Yersinia pseudotuberculosis serotype I (strain IP32953): hslV (Q66G84)
- Yersinia pseudotuberculosis serotype IB (strain PB1/+): hslV (B2JZC6)
- Yersinia pseudotuberculosis serotype O:1b (strain IP 31758): hslV (A7FCY5)
- Yersinia pseudotuberculosis serotype O:3 (strain YPIII): hslV (B1JQ75)
- Zymomonas mobilis subsp. mobilis (strain ATCC 31821 / ZM4 / CP4): hslV (Q5NQY4)
